MNXR102704: Phosphatidylinositol-3-phosphate 3-phosphatase, nuclear

Reaction: 1-Phosphatidyl-1D-myo-inositol 3-phosphate (Homo sapiens) (MNXM1103806) + H2O (WATER) = Phosphatidylinositol (homo sapiens) (MNXM1104079) + phosphate (MNXM9)
Mass and charge balanced.

The same reaction in each source database:
- BiGG PI3P3Pn (Phosphatidylinositol-3-phosphate 3-phosphatase, nuclear): Phosphate + Phosphatidylinositol (homo sapiens) = H2O H2O + 1-Phosphatidyl-1D-myo-inositol 3-phosphate (Homo sapiens)
- BiGG PI3PP (Phosphatidylinositol-3-phosphate 3-phosphatase): Phosphate + Phosphatidylinositol (homo sapiens) = H2O H2O + 1-Phosphatidyl-1D-myo-inositol 3-phosphate (Homo sapiens)
